Ligand: Apela
Organism: Mus musculus
Protein name: Apelin receptor early endogenous ligand

Receptors in cell-cell communication lists:
1. Aplnr (Apelin receptor): listed by CellChatDB v2, CellTalkDB, ConnectomeDB2025, OmniPath ligrecextra; APJ signalling; secreted signaling; inferred from the human pair; stimulation; PMID 25995451, 29357134, 26611206, 28663440, 24316148, 29079036, 25639753, 28137936, 35817871